Organism: Arabidopsis thaliana
Source: PlantGSEA

Genes (67):
AFB4, ALDH12A1, ARL, AT1G07135, AT1G12805, AT1G18740, AT1G19530, AT1G28760, AT1G33055, AT1G35210, AT1G50750, AT1G67150, AT1G72950, AT1G74450, AT2G14247, AT2G17850, AT2G29870, AT2G36220, AT3G07720, AT3G10040, AT3G10300, AT3G10930, AT3G27220, AT3G27770, AT3G48390,
AT3G56590, AT3G57450, AT3G62260, AT4G10265, AT4G14980, AT4G32480, AT4G33070, AT4G34950, AT5G10040, AT5G10060, AT5G38820, AT5G39890, AT5G44730, AT5G51190, AT5G64790, BAP1, BBX29, BPS3, CML38, COBL11, CP5, DREB2A, EML1, ERF104, ERF73,
FLA6, FRO2, GSTL1, IRT1, LBD41, MAPKKK13, MKK9, NIP2;1, PDC2, PFA-DSP3, PFK3, PUB22, RDUF1, RHS18, SRO4, ST4B, UMAMIT14

Gene list: MERIGOUT_NH4NO3+CO(NH2)2_NH4NO3_ROOT_UP
Upregulated in root between [NH4NO3 +CO(NH2)2]- and [NH4NO3]-Arabidopsis grown plants (reference). (TableS4 PubmedID:18508958)
Collection: Literature
